Organism: Arthrobacter sp. (strain FB24)

Sub-pathway: L-histidine from 5-phospho-alpha-D-ribose 1-diphosphate
Step 1 of 9: ATP phosphoribosyltransferase, gene hisG (Arth_1680), UniProt A0JVK4, EC 2.4.2.17
  1-(5-phospho-beta-D-ribosyl)-ATP + diphosphate = 5-phospho-alpha-D-ribose 1-diphosphate + ATP [RHEA:18473]
  Cofactors: Mg(2+)
  Regulation: Feedback inhibited by histidine.
  Location: Cytoplasm
  Function: Catalyzes the condensation of ATP and 5-phosphoribose 1-diphosphate to form N'-(5'-phosphoribosyl)-ATP (PR-ATP). Has a crucial role in the pathway because the rate of histidine biosynthesis seems to be controlled primarily by regulation of HisG enzymatic activity.
  Evidence for the pathway: by sequence model
Step 2 of 9: Phosphoribosyl-ATP pyrophosphatase, gene hisE (Arth_1679), UniProt A0JVK3, EC 3.6.1.31
  1-(5-phospho-beta-D-ribosyl)-ATP + H2O = 1-(5-phospho-beta-D-ribosyl)-5'-AMP + diphosphate + H(+) [RHEA:22828]
  Location: Cytoplasm
  Evidence for the pathway: by sequence model
Step 3 of 9: Phosphoribosyl-AMP cyclohydrolase, gene hisI (Arth_1683), UniProt A0JVK7, EC 3.5.4.19
  1-(5-phospho-beta-D-ribosyl)-5'-AMP + H2O = 1-(5-phospho-beta-D-ribosyl)-5-[(5-phospho-beta-D-ribosylamino)methylideneamino]imidazole-4-carboxamide [RHEA:20049]
  Cofactors: Mg(2+), Zn(2+)
  Location: Cytoplasm
  Evidence for the pathway: by sequence model
Step 4 of 9: 1-(5-phosphoribosyl)-5-[(5-phosphoribosylamino)methylideneamino] imidazole-4-carboxamide isomerase, gene hisA (Arth_1473), UniProt A0JUZ7, EC 5.3.1.16
  1-(5-phospho-beta-D-ribosyl)-5-[(5-phospho-beta-D-ribosylamino)methylideneamino]imidazole-4-carboxamide = 5-[(5-phospho-1-deoxy-D-ribulos-1-ylimino)methylamino]-1-(5-phospho-beta-D-ribosyl)imidazole-4-carboxamide [RHEA:15469]
  Location: Cytoplasm
  Evidence for the pathway: by sequence model
Step 5 of 9: Imidazole glycerol phosphate synthase subunit HisF, gene hisF (Arth_1681), UniProt A0JVK5, EC 4.3.2.10
  5-[(5-phospho-1-deoxy-D-ribulos-1-ylimino)methylamino]-1-(5-phospho-beta-D-ribosyl)imidazole-4-carboxamide + L-glutamine = D-erythro-1-(imidazol-4-yl)glycerol 3-phosphate + 5-amino-1-(5-phospho-beta-D-ribosyl)imidazole-4-carboxamide + L-glutamate + H(+) [RHEA:24793]
  Location: Cytoplasm
  Function: IGPS catalyzes the conversion of PRFAR and glutamine to IGP, AICAR and glutamate. The HisF subunit catalyzes the cyclization activity that produces IGP and AICAR from PRFAR using the ammonia provided by the HisH subunit.
  Evidence for the pathway: by sequence model
Step 6 of 9: Imidazoleglycerol-phosphate dehydratase, gene hisB (Arth_1471), UniProt A0JUZ5, EC 4.2.1.19
  D-erythro-1-(imidazol-4-yl)glycerol 3-phosphate = 3-(imidazol-4-yl)-2-oxopropyl phosphate + H2O [RHEA:11040]
  Location: Cytoplasm
  Evidence for the pathway: by sequence model

Pathway: L-histidine biosynthesis (amino-acid biosynthesis) in Arthrobacter sp. (strain FB24).
